Organism: Homo sapiens

Complexes listed under this subunit:
- [this subunit] x2 [PDB; PDB:4gfv]

Subunit: PTPN18